Caption: AGPAT, acyl-glycerol-3-phosphate acyltransferase; CL, cardiolipin; DGK, diacylglycerol kinase; GPAT, glycerol-3-phosphate acyltransferase; PC, phosphatidylcholine; PE, phosphatidylethanolamine; PG, phosphatidylglycerol; PI, phosphatidylinositol; PS, phosphatidylserine.
Paper: Lysophosphatidic Acid Activates Peroxisome Proliferator Activated Receptor-γ in CHO Cells That Over-Express Glycerol 3-Phosphate Acyltransferase-1. Cliona M. Stapleton, et al. PLoS One. 2011;6(4):e18932. PMC3080373, Figure 1
Pathway figure: Lysophosphatidic Acid Activates Peroxisome Proliferator Activated ReceptorG in CHO Cells That Over-Express Glycerol 3-Phosphate Acyltransferase-1
